A compound

Properties:
Formula: C33H40O15
Exact mass: 676.2367
Mol weight: 676.66

Classification:
Lipids > PK  Polyketides > PK12 Flavonoids > PK1211 Flavones and Flavonols
Glycosides > O-glycosides > Flavonoid glycosides > Flavones and flavonols

This compound is Icariin.
KEGG compound C17555

Cross-references:
CAS: 489-32-7
PubChem: 96023900
ChEBI: 78420
LIPIDMAPS: LMPK12112009
KNApSAcK: C00005824
NIKKAJI: J15.942E
